BCL2L11
Type: protein
Organism: Homo sapiens
Identifier: O43521-1
Protein name: Bcl-2-like protein 11

Curated causal relations that act on it:
1. EGLN3 (Prolyl hydroxylase EGLN3) stabilizes BCL2L11 by hydroxylation at Pro70 (PLAPPASpGPFATRS), Pro67 (PQGPLAPpASPGPFA).
  Evidence (PMID 31375625; Homo sapiens): EglN3 hydroxylase stabilizes BIM-EL linking VHL type 2C mutations to pheochromocytoma pathogenesis and chemotherapy resistance EglN3 Hydroxylates BIM-EL at the Proline67/70 Residues